Text mining of the figure suggests these Homo sapiens genes: EIF2A, WFS1, AATF, STAT3, AKT1

Caption: Proposed pathway that protects cells from ER stress-mediated cell death.
Paper: AATF mediates anti-apoptotic effect of the unfolded protein response through transcriptional regulation of AKT1. Shinsuke Ishigaki, et al. Cell Death Differ. 2010 May;17(5):774-786. PMC2854298, Figure 8
Pathway figure: AATF mediates anti-apoptotic effect of the unfolded protein response through transcriptional regulation of AKT1
